FTSJ1 (Homo sapiens): relations recorded in Comparative Toxicogenomics Database
Pathway Commons computed the links between genes from records about chemicals. Many just mean that two genes share a chemical or a treatment in the cited papers.

FTSJ1 has its expression controlled by TGFB1 [PMID 30165855].
FTSJ1 has its state changed by OGA.
FTSJ1 is affected by 17beta-estradiol [PMID 30165855]; 2,3,7,8-tetrachlorodibenzodioxine [PMID 21570461, 22574217]; Arsenic [PMID 25304211]; FR900359 [PMID 37730182]; Vitamin E [PMID 19244175]; aflatoxin B1 [PMID 30157460]; all-trans-retinoic acid [PMID 33167477]; aristolochic acid A [PMID 33212167]; atrazine [PMID 22378314]; benzo[a]pyrene [PMID 27901495, 30157460]; bisphenol A [PMID 25912373]; bisphenol F [PMID 31601247]; caffeine [PMID 35688186]; cobalt dichloride [PMID 19320972]; coumestrol [PMID 19167446]; cyclosporin A [PMID 20106945, 25562108]; cylindrospermopsin [PMID 24921660]; doxorubicin [PMID 29803840]; enzyme inhibitor [PMID 23301498]; ethyl methanesulfonate [PMID 23649840]; formaldehyde [PMID 23649840]; fulvestrant [PMID 31601247]; isobutanol [PMID 29432896]; methyl methanesulfonate [PMID 23649840]; nickel atom [PMID 24768652, 25583101].
FTSJ1 is affected by paracetamol [PMID 21420995, 33387578]; urethane [PMID 28818685]; valproic acid [PMID 17292431, 23179753, 25979313].